andiconin (cpd35068) in ModelSEED biochemistry

formula C25H30O5, charge 0, mass 410.509; SMILES CC1(C)C(=O)C=C[C@@]2(C)[C@H]1CC[C@@]13C[C@@]4(C)C(=O)[C@@H]5C(=O)OC[C@]51[C@](C)(C[C@@H]23)C4=O; InChIKey PIZDGYFPLPPVBP-YXJHAZOQSA-N

MetaCyc CPD-17336

Formed in:
- O2 + 2-Oxoglutarate + Donor-H2 + preandiloid C <=> H2O + CO2 + Succinate + Acceptor + andiconin (rxn47942)
- O2 + 2-Oxoglutarate + L-Ascorbate + preandiloid C <=> H2O + CO2 + Succinate + andiconin (rxn60116)
Consumed in:
- NADPH + O2 + H+ + andiconin => H2O + NADP + andilesin D (rxn41386)